EC 3.4.22.53: calpain-2 (BRENDA) (part 2 of 4)
Reaction: broad endopeptidase specificity

Protein in Homo sapiens: studied in [Shastri 1990, Rojas 1999, Masumoto 1998, Dedieu 2003, Veerann 2004, Li 2004, Upla 2008, Miyazaki 2007, Shanmuga Sundaram 2006, Su 2006, Maehara 2007, Sanchez-Sanchez 2007, Cortesio 2008, Nuzzi 2007, Qiu 2006, Babbin 2009, Wang 2009, Meng 2009, Barbero 2009, Pilop 2009, Roumes 2010, Chen 2010, Liu 2009a, Su 2010, Zadran 2010]; studied in [Ma 2009, Jang 2010, Svensson 2010, Prangsaengtong 2012]; CAPN2 (P17655) [Strobl S.; Fernandez-Catalan C.; Braun M.; Huber R.; Masumoto H.; Nakagawa K.; Irie A.; Sorimachi H.; Bourenkow G.; Bartunik H.; Suzuki K.; Bode W. 2000, Imajoh S.; Aoki K.; Ohno S.; Emori Y.; Kawasaki H.; Sugihara H.; Suzuki K. 1988, Hata A.; Ohno S.; Akita Y.; Suzuki K. 1989, Ye Z.; Connor J.R. 2000, Strausberg R.L.; Feingold E.A.; Grouse L.H.; Derge J.G.; et al. 2002, Vissing 2008, Baudry 2016]; CAPN1 (P07384) (calpain-1 catalytic subunit) [Carragher 2006]; CAPNS1 (P04632) [Garnham 2009]; CAPN2 (P17655) (catalytic subunit) [Telechea-Fernandez 2018]
Natural substrates and products in Homo sapiens: enzyme is involved in cytoskeleton remodelling and signal transduction [Strobl S.; Fernandez-Catalan C.; Braun M.; Huber R.; Masumoto H.; Nakagawa K.; Irie A.; Sorimachi H.; Bourenkow G.; Bartunik H.; Suzuki K.; Bode W. 2000]; enzyme is involved in essential cellular functions mediated by calcium. Tandemly reiterated negative enhancer-like elements regulate transcription of a human gene for the large subunit [Hata A.; Ohno S.; Akita Y.; Suzuki K. 1989]; enzyme plays a pivotal role during the earlier stages of myogenesis, particularly during fusion. MyoD and myogenin can transactivate capn2, but MyoD shows a higher transactivation level for the regulatory sequences [Dedieu 2003]; calpain mediates calcium-induced activation of the Erk1,2 MAPK pathway and cytoskeletal phosphorylation in neurons [Veerann 2004]; pathological conditions associated with the gene of calpain 2: muscular dystrophy, stroke, traumatic brain injury, spinal cord injury, Alzheimer's diseases, Parkinson's disease, neurodegenerative disorders, cataracts, cancer [Carragher 2006]; calpain 2activity is critical for the life cycle of echovirus 1 and important in the multiplication of the viral RNA genome [Upla 2008]; m-calpain activity is triggered by Ca2+-influx and promoted mainly through the phosphatidylinositol 3-kinase pathway [Miyazaki 2007]; calpain mediates angiogenic effects induced by vascular endothelial growth factor by modulating actin cytoskeletal organization [Su 2006]; M-calpain is the major candidate of the proteinase to generate the aggrecan product with the COOH terminal neoepitope VPGVA709 (consisting of two NH2 terminal globular domain G1 and G2 and KS side chains) during the intracellular aggrecan processing [Maehara 2007]; myocillin + H2O -> ? (calpain II is responsible for the intracellular processing of myocilin in the lumen of the endoplasmic reticulum. It is proposed that this cleavage might regulate extracellular interactions of myocilin, contributing to the control of intraocular pressure) [Sanchez-Sanchez 2007]; catalytic activity of calpain is required to limit pseudopod formation in the direction of chemoattractant and for efficient chemotaxis. Calpain 2 is a novel component of the frontness signal that promotes polarization during chemotaxis [Nuzzi 2007]; calpain-2 plays an important role in lung endothelial cell migration and proliferation [Qiu 2006]; alpha-2 spectrin + H2O -> ? [Pilop 2009]; filamin A + H2O -> ? [Pilop 2009]
Natural substrates and products in Homo sapiens: androgen receptor + H2O -> ? [Chen 2010]
Substrates and products in Homo sapiens: casein + H2O -> ? [Masumoto 1998, Babbin 2009, Wang 2009, Meng 2009, Ma 2009]; myocillin + H2O -> ? [Sanchez-Sanchez 2007]; caspase-8 associates with calpain-2 [Barbero 2009]; tert-butyloxycarbonyl-L-leucyl-L-methionine-7-amido-4-chloromethylcoumarin + H2O -> tert-butyloxycarbonyl-L-leucyl-L-methionine + 7-amino-4-chloromethylcoumarin [Roumes 2010]; androgen receptor + H2O -> low molecular weight androgen receptor + ? [Chen 2010]; Bcl-xL + H2O -> ? [Liu 2009a]; succinyl-Leu-Leu-Val-Tyr-7-amido-4-methylcoumarin + H2O -> ? [Liu 2009a]; talin + H2O -> ? [Su 2010]; RRRRRRRR-(EDANS)-GQQEVYGMMPRDG-(DABCYL) + H2O -> ? [Zadran 2010]; alpha-spectrin + H2O -> ? [Ma 2009]
Metals and ions in Homo sapiens: Ca2+ (0.4 mM Ca2+ is required for 50% caseinolysis of recombinant enzyme) [Masumoto 1998]; Ca2+ (calcium-dependent cysteine protease) [Roumes 2010]; Ca2+ (calpain 2 is activated with addition of CaCl+ to 1 mM) [Chen 2010]; Ca2+ (dependent on) [Su 2010]; Ca2+ (requires millimolar calcium concentrations for activation) [Zadran 2010]; Ca2+ (required for activity) [Jang 2010, Svensson 2010]
Activators (+) in Homo sapiens: upregulation of calpain 2 post eccentric exercise [Vissing 2008]
Inhibitors (-) in Homo sapiens: acetyl-Leu-Leu-Nle-CHO (complete inhibition at 0.001 mM) [Babbin 2009]; calpeptin (complete inhibition at 0.001 mM) [Babbin 2009]; calpastatin [Barbero 2009, Pilop 2009]; calpeptin (Z-Leu-Nle-CHO) [Roumes 2010]; calpastatin (endogenous inhibitor) [Chen 2010]; benzyloxycarbonyl-L-leucyl-L-leucinal [Liu 2009a]; SNJ-1945 [Ma 2009]; ALLM [Jang 2010]; ALLN [Jang 2010]; calpeptin [Svensson 2010]; PD150606 [Svensson 2010]
Function in Homo sapiens: malfunction (calpain inhibition blocks the increased colonic epithelial cell invasion caused by NM IIA knockdown) [Babbin 2009]; physiological function (calpain-2 is involved in cell motility) [Wang 2009]; malfunction (in vivo knockdown of calpain2 disrupts metastasis among apoptosis-resistant tumors) [Barbero 2009]; physiological function (calpain-2 is crucial for promotion of migration and metastasis by caspase-8) [Barbero 2009]; physiological function (m-calpain up-regulates alpha- and beta-actin in alveolar rhabdomyosarcoma cells) [Roumes 2010]; physiological function (calpain 2 plays a role in the generation of the low molecular weight-androgen receptor in CWR22-R1 cells) [Chen 2010]; malfunction (inhibition of calpain activity limits cell migration and in vitro wound healing of IEC-6 cells) [Silver 2010]; malfunction (knockdown of calpain 2 expression or chemical inhibition of calpain activity reduces glioblastoma cell invasion by 90%. Decreased expression of calpain 2 does not influence morphology or migration) [Jang 2010]; physiological function (calpain 2 is required for matrix metalloproteinase-2 activity in glioblastoma cells. Calpain 2 is required for glioblastoma cell invasion, but not migration) [Jang 2010]; malfunction (knockdown of calpain 2 inhibits T cell migration at both the level of single cell tracking and general cell speed) [Svensson 2010]; physiological function (calpain 2 controls turnover of lymphocyte function-associated antigen-1 adhesions on migrating T lymphocytes) [Svensson 2010]; malfunction (the knockdown of calpain 2 significantly reduces cord formation, adhesion, and migration of human lymphatic microvascular dermal-derived endothelial cells on Matrigel compared to the control) [Prangsaengtong 2012]; metabolism (calpain 2 regulates endothelial nitric oxide synthase phosphorylation during cord formation by lymphatic endothelial cells on Matrigel) [Prangsaengtong 2012]; physiological function (calpain-1 and calpain-2 play opposite functions in both synaptic plasticity/learning and memory and neuroprotection/neurodegeneration. Calpain-1 activation is necessary for certain forms of synaptic plasticity and learning and memory, while calpain-2 activation during a brief consolidation period limits the extent of plasticity/learning. Calpain-1 is neuroprotective, while calpain-2 is neurodegenerative. Calpain-2 activation, through the selective degradation of phosphatase PTEN, is linked to the regulation of mTOR-mediated local protein synthesis) [Baudry 2016]
Expression in Homo sapiens: down-regulated (inhibition of MEK1/2 using PD98059 reduces the expression of calpain-2) [Meng 2009]; down-regulated (a 6-day treatment with siRNA results in an about 60% reduction of calpain 2 protein levels in R1 cells) [Chen 2010]; up-regulated (p38 MAPK and JNK are required to stimulate m-calpain activity when TRPM7 is overexpressed, TRPM7-mediated activation of m-calpain is not dependent on the nature of the divalent conducted by the channel) [Su 2010]; up-regulated (brain-derived neurotrophic factor and epidermal growth factor activate neuronal m-calpain via mitogen-activated protein kinase-dependent phosphorylation) [Zadran 2010]; up-regulated (incubation of human retinal microvascular endothelial cells with vascular endothelial growth factor results in 1.6fold increased activity of calpain 2 at 24 h) [Ma 2009]; down-regulated (0.1 mM indomethacin and 0.1 mM NS-398 decrease expression of calpain 2 in total membrane fractions and in plasma membranes by 70%, while 0.001 mM SC-560 decreases expression of calpain 2 in total membrane fractions and in plasma membranes by 30%) [Silver 2010]
Localisation in Homo sapiens: cytosol (membrane abnormalities and altered signaling pathways observed in Duchenne muscular dystrophy lymphocytes may be due to the increased association of calpain II onto membrane and cytosol) [Shanmuga Sundaram 2006]; membrane (membrane abnormalities and altered signaling pathways observed in Duchenne muscular dystrophy lymphocytes may be due to the increased association of calpain II onto membrane and cytosol) [Shanmuga Sundaram 2006]; endoplasmic reticulum [Sanchez-Sanchez 2007]; nucleolus in KRASWT/- cells serum starvation induces CAPN2 expression, nucleolar accumulation [Telechea-Fernandez 2018]
Source tissue in Homo sapiens: placenta [Shastri 1990, Li 2004]; spermatozoon [Rojas 1999]; brain [Veerann 2004, Baudry 2016]; SAOS-alpha2beta1 cell (calpain 2 activity is critical for the life cycle of echovirus 1 and important in the multiplication of the viral RNA genome) [Upla 2008]; umbilical vein endothelial cell (physiological shear stress elicits Ca2+ influx-sensitive activation of m-calain in umbilical vein endothelial cells) [Miyazaki 2007]; lymphocyte (membrane abnormalities and altered signaling pathways observed in Duchenne muscular dystrophy lymphocytes may be due to the increased association of calpain II onto membrane and cytosol) [Shanmuga Sundaram 2006]; endothelial cell (pulmonary microvascular endothelial cell. Incubation of the cells with vascular endothelial growth factor results in dose- and time-dependent increases in calpain activity and protein content of calpain-2. Vascular endothelial growth factor does not change the protein contents of calpain-1 and the small subunit or of calpastatin. Inhibition of calpain activity by siRNA directed against calpain-2 and by overexpression of calpastatin prevents vascular endothelial growth factor-induced increases in actin stress fibers in endothelial cells and angiogenesis) [Su 2006]; HEK-293T cell [Sanchez-Sanchez 2007]; breast adenocarcinoma cell line (calpain 2 is important for both the formation of invadopodia and invasive capacity of breast cancer cells) [Cortesio 2008]; HL-60 cell (calpain 2 localizes to GM-3-rich lipid rafts at the leading edge) [Nuzzi 2007]; neutrophil (primary neutrophil) [Nuzzi 2007]; skeletal muscle [Vissing 2008]; vastus lateralis [Vissing 2008]; colonic epithelial cell [Babbin 2009]; SK-CO15 cell [Babbin 2009]; A-549 cell [Meng 2009, Barbero 2009]; NB7 cell [Barbero 2009]; aorta [Pilop 2009]; LHCN-M2 cell [Roumes 2010]; rhabdomyosarcoma cell [Roumes 2010]; CWR22-Rv1 cell [Chen 2010]; DU-145 cell [Chen 2010]; LNCaP cell [Chen 2010]; PC-3 cell [Chen 2010]; hepatocyte [Liu 2009a]; HEK-293 cell [Su 2010]; HEK-TrkB cell [Zadran 2010]; hippocampus [Zadran 2010]; neuron [Zadran 2010]; retinal microvascular endothelial cell [Ma 2009]; glioblastoma cell [Jang 2010]; U-87MG cell [Jang 2010]; HSB-2 cell [Svensson 2010]; T-lymphocyte (active calpain 2 is concentrated in the trailing edge of the migrating T cell) [Svensson 2010]; lymphatic endothelial cell [Prangsaengtong 2012]; lymphatic microvascular dermal-derived endothelial cell [Prangsaengtong 2012]; colorectal cancer cell cell line DLD-1. In KRASWT/- cells serum starvation induces CAPN2 expression, nucleolar accumulation [Telechea-Fernandez 2018]
Post-translational modification in Homo sapiens: side-chain modification (calpain-2 is small ubiquitin-like modifier-modified at lysine residue 390, sumoylation is important for calpain-2 activity) [Wang 2009]; phosphoprotein (brain-derived neurotrophic factor stimulates m-calpain serine phosphorylation) [Zadran 2010]
Variants in Homo sapiens: C105S (mutant enzyme of mutant large subunit m-C105S-80K, coexpressed with 30000 Da subunit in Sf-9 cells does not degrade casein nor the artificial substrate succinyl-Leu-Leu-Val-Tyr-4-methylcoumaryl-7-amide. The mutant enzyme does not show autolytic activity with Ca2+) [Masumoto 1998]; used as a model for calpain 3 in combination with calpastatin-inhibited rat calpain 2 [Garnham 2009]; K390R (overexpression of K390R mutant fails to increase the calpain activity since sumoylation at K390 is important for calpain-2 activity) [Wang 2009]
Subunits in Homo sapiens: dimer (1 * 80000 + 1 * 32000, only the 80000 Da subunit shows catalytic ativity, SDS-PAGE) [Shastri 1990]
Molecular weight in Homo sapiens: 32000 Da (1 * 80000 + 1 * 32000, only the 80000 Da subunit shows catalytic ativity, SDS-PAGE) [Shastri 1990]; 80000 Da (1 * 80000 + 1 * 32000, only the 80000 Da subunit shows catalytic ativity, SDS-PAGE) [Shastri 1990]
Stability in Homo sapiens: m-calpain loses 50-55% of its proteolytic activity within 5 min during incubation at pH 7.5 in 300 mM or high salt and at a slower rat in 100 mM salt. This loss of activity is not reversed by dialysis for 18 h against a low-ionic-strength buffer at pH 7.5. Proteolytic activity of the unautolyzed calpains is not affected by incubation for 45 min at ionic strength up to 1000 mM. Ionic strengths of 100 mM or above cause dissociation of the two subunits of autolyzed calpains. The dissociated large subunits aggregate to form dimers and trimers, which are proteolytically inactive [Li 2004]
Crystal structure in Homo sapiens: full-length human m-calpain containing an N-terminal Gly-Arg-Arg-Asp-Arg-Ser L-chain elongation overexpressed in a baculovirus expression system. Crystals grown by vapor diffusion. The 2.3 A crystal structure of full length heterodimeric m-calpain crystallized in the absence of calcium reveals an oval disc-like shape, with the papain-like catalytic domain dII and the two calmodulin, like domains dIV+dVI occupying opposite poles, and the tumor necrosis factor alpha-like beta-sandwich domain dIII and the N-terminal segments dI+dV located between [Strobl S.; Fernandez-Catalan C.; Braun M.; Huber R.; Masumoto H.; Nakagawa K.; Irie A.; Sorimachi H.; Bourenkow G.; Bartunik H.; Suzuki K.; Bode W. 2000]
Cloning in Homo sapiens: cloning of the cDNA for the large subunit [Imajoh S.; Aoki K.; Ohno S.; Emori Y.; Kawasaki H.; Sugihara H.; Suzuki K. 1988]; functional analysis of the upstream region of the gene for the large subunit by means of transient expression assay on HeLa cells using chloramphenicol transferase constructs identifies four negative regulatory regions tandemly reiterated just upstream of the promoter region, P1 and P2 [Hata A.; Ohno S.; Akita Y.; Suzuki K. 1989]; m-calpain is produced in a soluble form using a baculovirus expression system [Masumoto 1998]; development of an adenoviral vector harboring calpain-2 siRNA expression unit in which sense and anti-sense strands composing the siRNA duplex are connected by a loop and transcribed into a siRNA in porcine pulmonary artery endothelial cells. The adenoviral vector harboring calpain-2 siRNA expression unit is a valuable tool to study the biology of calpains [Qiu 2006]
Purification in Homo sapiens: recombinant enzyme [Masumoto 1998]
Application in Homo sapiens: medicine (m-calpain is a marker of tumor aggressiveness and is apotential target for limiting development of rhabdomyosarcoma tumor as well as their metastatic behavior) [Roumes 2010]
Names used in Homo sapiens: m-calpain [Veerann 2004, Li 2004, Babbin 2009, Roumes 2010, Su 2010, Zadran 2010, Ma 2009, Prangsaengtong 2012]; calpain 2 [Carragher 2006, Garnham 2009, Vissing 2008, Babbin 2009, Barbero 2009, Pilop 2009, Chen 2010, Ma 2009, Jang 2010, Svensson 2010, Prangsaengtong 2012]; calpain II [Shanmuga Sundaram 2006, Sanchez-Sanchez 2007]; human calpain 2 [Garnham 2009]; CPN2 [Barbero 2009]; CAPN2 [Roumes 2010, Telechea-Fernandez 2018]; calpain2 [Zadran 2010]; EC 3.4.22.17 (formerly) [Ma 2009]

Protein in Mus musculus: Capn2 (O08529) [Dear T.N.; Matena K.; Vingron M.; Boehm T. 1997, Kumchantuek 2016]; studied in [Glading 2000, Hata 2006, Azuma 2003, Franco 2004, Reed 2003, Shao 2006, Raynaud 2008, Honda 2008, Grossi 2008, Nakada 2010, Miyazaki 2010, Magnaghi-Jaulin 2010, Arroba 2009, Lin 2009, Silver 2010, Ho 2012, Santos 2012]; Capn2 (O08529) (homozygous disruption of the Capn2 gene (encoding the catalytic subunit of m-calpain) results in preimplantation embryonic lethality between the morula and blastocyst stage) [Dutt 2006]; Capn2 (O08529) (catalytic subunit) [Wang 2016]; Capn2 (O08529) (calcpain-2, catalytic subunit) [Ahmad 2018]
Natural substrates and products in Mus musculus: epidermal growth factor receptor activation of calpain is required for fibroblast motility and occurs via an ERK/MAP kinase signaling pathway [Glading 2000]; functions for nCL-2 involve the membrane trafficking of mucus cells by interacting with coat proteins [Hata 2006]; crystallin + H2O -> ? (alphaA crystallin in lenses from wild-type mice is proteolyzed by both calpain 2 and Lp82. Crystallins proteolyzed by calpain Lp82 are more susceptible to insolubilization than crystallins proteolyzed by calpain 2) [Azuma 2003]; calpain 2 plays a role in limiting membrane protrusion and in regulating lamellipodial dynamics at the leading edge of migrating cells [Franco 2004]; calpain 2 is likely to be involved with signal transduction events in the lens [Reed 2003]; m-calpain is vital for development of the preimplantation murine embryo [Dutt 2006]; CAPN2 may represent a key factor in development from the first cell division [Raynaud 2008]; striatal-enriched protein tyrosine phosphatase + H2O -> ? (calpain-2 activation cleaves striatal-enriched protein tyrosine phosphatase and activates STEP-mediated pro-death pathway in retinal ganglion cells after intraocular pressure elevation) [Wang 2016]
Substrates and products in Mus musculus: beta-subunit of coatomer complex beta-COP + H2O -> ? [Hata 2006]; crystallin + H2O -> ? [Azuma 2003]; Boc-Leu-Met-7-amido-4-chloromethylcoumarin + H2O 10 microM, 20 min, 37 °C, with or without magnetic bead stimulation; products: Boc-Leu-Met + 7-amino-4-chloromethylcoumarin [Grossi 2008]; casein + H2O -> ? [Arroba 2009, Ho 2012]; upstream stimulatory factor + H2O -> ? [Lin 2009]; tert-butoxycarbonyl-Leu-Met-7-amido-4-chloromethylcoumarin + H2O -> tert-butoxycarbonyl-Leu-Met + 7-amino-4-chloromethylcoumarin [Silver 2010]; striatal-enriched protein tyrosine phosphatase + H2O -> ? [Wang 2016]
Metals and ions in Mus musculus: Ca2+ (dependent on) [Hata 2006, Nakada 2010, Lin 2009]
Activators (+) in Mus musculus: increase of m-calpain expression by mechanical stimulation via laminin receptors [Grossi 2008]
Inhibitors (-) in Mus musculus: calpastatin [Azuma 2003, Santos 2012]; suppression of calpain-2 expression with adenovirus vector-mediated RNAi [Honda 2008]; N-acetyl-L-leucyl-L-leucyl-L-methioninal [Miyazaki 2010]; calpastatin (endogenous inhibitor) [Arroba 2009]; calpeptin [Lin 2009, Santos 2012]; ALLM [Silver 2010]; indomethacin [Silver 2010]; NS-398 [Silver 2010]; SC-560 [Silver 2010]; benzyloxycarbonyl-Leu-Abu-CONH-CH2-C6H3(3,5-(OMe)2) (calpain-2 selective inhibitor. A selective calpain-2 inhibitor could prevent acute glaucoma-induced retinal ganglion cell death and blindness) [Wang 2016]
Function in Mus musculus: malfunction (short interfering RNA-induced silencing of m-calpain results in increased RhoA activity and hyperpermeability in the aortic arch, which is accompanied by ROCK inhibitor-sensitive phosphorylation of downstream effecter LIM kinase 2, stress fibre accumulation in endothelium and enhanced interendothelial gaps) [Miyazaki 2010]; physiological function (m-calpain antagonizes RhoA overactivation and endothelial barrier dysfunction under disturbed shear conditions) [Miyazaki 2010]; malfunction (calpain 2 depletion impairs mitosis and induces apoptosis, low Capn2 levels induce chromosome alignment defects, the loss of histone H3 threonine 3 phosphorylation at centromeres, and premature sister chromatid separation) [Magnaghi-Jaulin 2010]; physiological function (calpain 2 is required for sister chromatid cohesion) [Magnaghi-Jaulin 2010]; physiological function (Ca2+ overload induces apoptosis, which was correlated with calpain-2 activation) [Arroba 2009]; malfunction (inhibition of m-calpain induces expression of the adult alpha- and beta-globin genes) [Lin 2009]; malfunction (calpain 2 knockdown in breast cancer cells correlates with reduced in vitro proliferation, migration, and in vivo tumorigenicity as well as reduced Akt activation, increased nuclear FoxO localization, and increased p27Kip1 expression) [Ho 2012]; physiological function (calpain 2 promotes proliferation of cancer cells through Akt-FoxO-p27Kip1 signaling) [Ho 2012]; malfunction (calpain inhibition favors differentiation of neuronal stem cells. Calpain 2 silencing elicits decreased levels of glial fibrillary acidic protein) [Santos 2012]; physiological function (calpain 2 is involved in glial differentiation) [Santos 2012]; physiological function (calpain-1 and calpain-2 play opposite roles in retinal ganglion cell death induced by acute intraocular pressure elevation. Calpain-1 activity supports survival of retinal ganglion cell after intraocular pressure elevation. Calpain-2 activity promotes cell death of retinal ganglion cells after intraocular pressure elevation. Calpain-2 activation cleaves striatal-enriched protein tyrosine phosphatase and activates STEP-mediated pro-death pathway in retinal ganglion cells after intraocular pressure elevation) [Wang 2016]; metabolism (isoform-specific hyperactivation of calpain-2, but not calpain-1 occurs at the synapse early in the pathogenesis of Alzheimer's disease potentially contributing to the deregulation of synaptic signaling in Alzheimer's disease) [Ahmad 2018]
Expression in Mus musculus: up-regulated (calpain 2 is upregulated in mouse pancreas exposed to caerulein for 12 h) [Nakada 2010]; down-regulated (m-calpain expression levels in aorta in siRNAtreated mice are significantly diminished by 63.5% in comparison to those in control RNA-transfected mice with no alteration of m-calpain or beta-actin expression) [Miyazaki 2010]; up-regulated (calpain 2 expression levels increase throughout stem cell differentiation) [Santos 2012]

References:
[Shastri 1990] Shastri, R.; Jagadeesh, G.; Anandaraj, M.P.J.S. Human placental calcium activated neutral proteinase: Separation and functional characterization of subunits (1990), J. Biosci., 15, 427-434.
[Rojas 1999] Rojas, F.J.; Brush, M.; Moretti-Rojas, I. Calpain-calpastatin: a novel, complete calcium-dependent protease system in human spermatozoa (1999), Mol. Hum. Reprod., 5, 520-526.
[Strobl S.; Fernandez-Catalan C.; Braun M.; Huber R.; Masumoto H.; Nakagawa K.; Irie A.; Sorimachi H.; Bourenkow G.; Bartunik H.; Suzuki K.; Bode W. 2000] Strobl S.; Fernandez-Catalan C.; Braun M.; Huber R.; Masumoto H.; Nakagawa K.; Irie A.; Sorimachi H.; Bourenkow G.; Bartunik H.; Suzuki K.; Bode W. The crystal structure of calcium-free human m-calpain suggests an electrostatic switch mechanism for activation by calcium (2000), Proc. Natl. Acad. Sci. USA, 97, 588-592.
[Imajoh S.; Aoki K.; Ohno S.; Emori Y.; Kawasaki H.; Sugihara H.; Suzuki K. 1988] Imajoh S.; Aoki K.; Ohno S.; Emori Y.; Kawasaki H.; Sugihara H.; Suzuki K. Molecular cloning of the cDNA for the large subunit of the high-Ca2+-requiring form of human Ca2+-activated neutral protease (1988), Biochemistry, 27, 8122-8128.
[Hata A.; Ohno S.; Akita Y.; Suzuki K. 1989] Hata A.; Ohno S.; Akita Y.; Suzuki K. Tandemly reiterated negative enhancer-like elements regulate transcription of a human gene for the large subunit of calcium-dependent protease (1989), J. Biol. Chem., 264, 6404-6411.
[Ye Z.; Connor J.R. 2000] Ye Z.; Connor J.R. cDNA cloning by amplification of circularized first strand cDNAs reveals non-IRE-regulated iron-responsive mRNAs (2000), Biochem. Biophys. Res. Commun., 275, 223-227.
[Strausberg R.L.; Feingold E.A.; Grouse L.H.; Derge J.G.; et al. 2002] Strausberg R.L.; Feingold E.A.; Grouse L.H.; Derge J.G.; et al. Generation and initial analysis of more than 15,000 full-length human and mouse cDNA sequences (2002), Proc. Natl. Acad. Sci. USA, 99, 16899-16903.
[Dear T.N.; Matena K.; Vingron M.; Boehm T. 1997] Dear T.N.; Matena K.; Vingron M.; Boehm T. A new subfamily of vertebrate calpains lacking a calmodulin-like domain: implications for calpain regulation and evolution (1997), Genomics, 45, 175-184.
[Masumoto 1998] Masumoto, H.; Yoshizawa, T.; Sorimachi, H.; Nishino, T.; Ishiura, S.; Suzuki, K. Overexpression, purification, and characterization of human m-calpain and its active site mutant, m-C105S-calpain, using a baculovirus expression system (1998), J. Biochem., 124, 957-961.
[Glading 2000] Glading, A.; Chang, P.; Lauffenburger, D.A.; Wells, A. Epidermal growth factor receptor activation of calpain is required for fibroblast motility and occurs via an ERK/MAP kinase signaling pathway (2000), J. Biol. Chem., 275, 2390-2398.
[Dedieu 2003] Dedieu, S.; Mazeres, G.; Dourdin, N.; Cottin, P.; Brustis, J.J. Transactivation of capn2 by Myogenic Regulatory Factors During Myogenesis (2003), J. Mol. Biol., 326, 453-465.
[Hata 2006] Hata, S.; Koyama, S.; Kawahara, H.; Doi, N.; Maeda, T.; Toyama-Sorimachi, N.; Abe, K.; Suzuki, K.; Sorimachi, H. Stomach-specific calpain, nCL-2, localizes in mucus cells and proteolyzes the beta-subunit of coatomer complex, beta-COP (2006), J. Biol. Chem., 281, 11214-11224.
[Veerann 2004] Veerann, V.; Kaji, T.; Boland, B.; Odrljin, T.; Mohan, P.; Basavarajappa, B.S.; Peterhoff, C.; Cataldo, A.; Rudnicki, A.; Amin, N.; Li, B.S.; Pant, H.C.; Hungund, B.L.; Arancio, O.; Nixon, R.A. Calpain mediates calcium-induced activation of the Erk1,2 MAPK pathway and cytoskeletal phosphorylation in neurons: Relevance to Alzheimers disease (2004), Am. J. Pathol., 165, 795-805.
[Azuma 2003] Azuma, M.; Tamada, Y.; Kanaami, S.; Nakajima, E.; Nakamura, Y.; Fukiage, C.; Forsberg, N.E.; Duncan, M.K.; Shearer, T.R. Differential influence of proteolysis by calpain 2 and Lp82 on in vitro precipitation of mouse lens crystallins (2003), Biochem. Biophys. Res. Commun., 307, 558-563.
[Li 2004] Li, H.; Thompson, V.F.; Goll, D.E. Effects of autolysis on properties of mu- and m-calpain (2004), Biochim. Biophys. Acta, 1691, 91-103.
[Carragher 2006] Carragher, N.O. Calpain inhibition: a therapeutic strategy targeting multiple disease states (2006), Curr. Pharm. Des., 12, 615-638.
[Franco 2004] Franco, S.; Perrin, B.; Huttenlocher, A. Isoform specific function of calpain 2 in regulating membrane protrusion (2004), Exp. Cell Res., 299, 179-187.
[Reed 2003] Reed, N.A.; Castellini, M.A.; Ma, H.; Shearer, T.R.; Duncan, M.K. Protein expression patterns for ubiquitous and tissue specific calpains in the developing mouse lens (2003), Exp. Eye Res., 76, 433-443.
[Shao 2006] Shao, H.; Chou, J.; Baty, C.J.; Burke, N.A.; Watkins, S.C.; Stolz, D.B.; Wells, A. Spatial localization of m-calpain to the plasma membrane by phosphoinositide biphosphate binding during epidermal growth factor receptor-mediated activation (2006), Mol. Cell. Biol., 26, 5481-5496.
[Upla 2008] Upla, P.; Marjomaeki, V.; Nissinen, L.; Nylund, C.; Waris, M.; Hyypiae, T.; Heino, J. Calpain 1 and 2 are required for RNA replication of echovirus 1 (2008), J. Virol., 82, 1581-1590.
[Miyazaki 2007] Miyazaki, T.; Honda, K.; Ohata, H. Requirement of Ca2+ influx- and phosphatidylinositol 3-kinase-mediated m-calpain activity for shear stress-induced endothelial cell polarity (2007), Am. J. Physiol., 293, C1216-C1225.
[Dutt 2006] Dutt, P.; Croall, D.E.; Arthur, J.S.; De Veyra, T.; Williams, K.; Elce, J.S.; Greer, P.A. m-Calpain is required for preimplantation embryonic development in mice (2006), BMC Dev. Biol., 6, 3.
[Shanmuga Sundaram 2006] Shanmuga Sundaram, J.; Mohana Rao, V.; Meena, A.K.; Anandaraj, M.P. Altered expression, intracellular distribution and activity of lymphocyte calpain II in Duchenne muscular dystrophy (2006), Clin. Chim. Acta, 373, 82-87.
[Su 2006] Su, Y.; Cui, Z.; Li, Z.; Bloc, E.R. Calpain-2 regulation of VEGF-mediated angiogenesis (2006), FASEB J., 20, 1443-1451.
[Raynaud 2008] Raynaud, F.; Marcilhac, A.; Chebli, K.; Benyamin, Y.; Rossel, M. Calpain 2 expression pattern and sub-cellular localization during mouse embryogenesis (2008), Int. J. Dev. Biol., 52, 383-388.
[Maehara 2007] Maehara, H.; Suzuki, K.; Sasaki, T.; Oshita, H.; Wada, E.; Inoue, T.; Shimizu, K. G1-G2 aggrecan product that can be generated by M-calpain on truncation at Ala709-Ala710 is present abundantly in human articular cartilage (2007), J. Biochem., 141, 469-477.
[Sanchez-Sanchez 2007] Sanchez-Sanchez, F.; Martinez-Redondo, F.; Aroca-Aguilar, J.D.; Coca-Prados, M.; Escribano, J. Characterization of the intracellular proteolytic cleavage of myocilin and identification of calpain II as a myocilin-processing protease (2007), J. Biol. Chem., 282, 27810-27824.
[Cortesio 2008] Cortesio, C.L.; Chan, K.T.; Perrin, B.J.; Burton, N.O.; Zhang, S.; Zhang, Z.Y.; Huttenlocher, A. Calpain 2 and PTP1B function in a novel pathway with Src to regulate invadopodia dynamics and breast cancer cell invasion (2008), J. Cell Biol., 180, 957-971.
[Nuzzi 2007] Nuzzi, P.A.; Senetar, M.A.; Huttenlocher, A. Asymmetric localization of calpain 2 during neutrophil chemotaxis (2007), Mol. Biol. Cell, 18, 795-805.
[Qiu 2006] Qiu, K.; Su, Y.; Block, E.R. Use of recombinant calpain-2 siRNA adenovirus to assess calpain-2 modulation of lung endothelial cell migration and proliferation (2006), Mol. Cell. Biochem., 292, 69-78.
[Honda 2008] Honda, M.; Masui, F.; Kanzawa, N.; Tsuchiya, T.; Toyo-oka, T. Specific knockdown of m-calpain blocks myogenesis with cDNA deduced from the corresponding RNAi (2008), Am. J. Physiol. Cell Physiol., 294, C957-C965.
[Garnham 2009] Garnham, C.; Hanna, R.; Chou, J.; Low, K.; Gourlay, K.; Campbell, R.; Beckmann, J.; Davies, P. Limb-girdle muscular dystrophy type 2A can result from accelerated autoproteolytic inactivation of calpain 3 (2009), Biochemistry, 48, 3457-3467.
[Grossi 2008] Grossi, A.; Karlsson, A.H.; Lawson, M.A. Mechanical stimulation of C2C12 cells increases m-calpain expression, focal adhesion plaque protein degradation (2008), Cell Biol. Int., 32, 615-622.
[Vissing 2008] Vissing, K.; Overgaard, K.; Nedergaard, A.; Fredsted, A.; Schjerling, P. Effects of concentric and repeated eccentric exercise on muscle damage and calpain-calpastatin gene expression in human skeletal muscle (2008), Eur. J. Appl. Physiol., 103, 323-332.
[Babbin 2009] Babbin, B.A.; Koch, S.; Bachar, M.; Conti, M.A.; Parkos, C.A.; Adelstein, R.S.; Nusrat, A.; Ivanov, A.I. Non-muscle myosin IIA differentially regulates intestinal epithelial cell restitution and matrix invasion (2009), Am. J. Pathol., 174, 436-448.
[Wang 2009] Wang, H.C.; Huang, Y.S.; Ho, C.C.; Jeng, J.C.; Shih, H.M. SUMO modification modulates the activity of calpain-2 (2009), Biochem. Biophys. Res. Commun., 384, 444-449.
[Nakada 2010] Nakada, S.; Tsuneyama, K.; Kato, I.; Tabuchi, Y.; Takasaki, I.; Furusawa, Y.; Kawaguchi, H.; Fujimoto, M.; Goto, H.; Hikiami, H.; Kondo, T.; Takano, Y.; Shimada, Y. Identification of candidate genes involved in endogenous protection mechanisms against acute pancreatitis in mice (2010), Biochem. Biophys. Res. Commun., 391, 1342-1347.
[Meng 2009] Meng, X.N.; Jin, Y.; Yu, Y.; Bai, J.; Liu, G.Y.; Zhu, J.; Zhao, Y.Z.; Wang, Z.; Chen, F.; Lee, K.Y.; Fu, S.B. Characterisation of fibronectin-mediated FAK signalling pathways in lung cancer cell migration and invasion (2009), Br. J. Cancer, 101, 327-334.
[Barbero 2009] Barbero, S.; Mielgo, A.; Torres, V.; Teitz, T.; Shields, D.J.; Mikolon, D.; Bogyo, M.; Barila, D.; Lahti, J.M.; Schlaepfer, D.; Stupack, D.G. Caspase-8 association with the focal adhesion complex promotes tumor cell migration and metastasis (2009), Cancer Res., 69, 3755-3763.
[Miyazaki 2010] Miyazaki, T.; Honda, K.; Ohata, H. m-Calpain antagonizes RhoA overactivation and endothelial barrier dysfunction under disturbed shear conditions (2010), Cardiovasc. Res., 85, 530-541.
[Magnaghi-Jaulin 2010] Magnaghi-Jaulin, L.; Marcilhac, A.; Rossel, M.; Jaulin, C.; Benyamin, Y.; Raynaud, F. Calpain 2 is required for sister chromatid cohesion (2010), Chromosoma, 119, 267-274.
[Pilop 2009] Pilop, C.; Aregger, F.; Gorman, R.C.; Brunisholz, R.; Gerrits, B.; Schaffner, T.; Gorman, J.H.; Matyas, G.; Carrel, T.; Frey, B.M. Proteomic analysis in aortic media of patients with Marfan syndrome reveals increased activity of calpain 2 in aortic aneurysms (2009), Circulation, 120, 983-991.
[Arroba 2009] Arroba, A.I.; Wallace, D.; Mackey, A.; de la Rosa, E.J.; Cotter, T.G. IGF-I maintains calpastatin expression and attenuates apoptosis in several models of photoreceptor cell death (2009), Eur. J. Neurosci., 30, 975-986.
[Roumes 2010] Roumes, H.; Leloup, L.; Dargelos, E.; Brustis, J.J.; Daury, L.; Cottin, P. Calpains: markers of tumor aggressiveness? (2010), Exp. Cell Res., 316, 1587-1599.
[Lin 2009] Lin, I.J.; Zhou, Z.; Crusselle-Davis, V.J.; Moghimi, B.; Gandhi, K.; Anantharaman, A.; Pantic, D.; Huang, S.; Jayandharan, G.; Zhong, L.; Srivastava, A.; Bungert, J. Calpeptin increases the activity of upstream stimulatory factor and induces high level globin gene expression in erythroid cells (2009), J. Biol. Chem., 284, 20130-20135.
[Chen 2010] Chen, H.; Libertini, S.J.; Wang, Y.; Kung, H.J.; Ghosh, P.; Mudryj, M. ERK regulates calpain 2-induced androgen receptor proteolysis in CWR22 relapsed prostate tumor cell lines (2010), J. Biol. Chem., 285, 2368-2374.
[Liu 2009a] Liu, Z.; Wang, S.; Zhou, H.; Yang, Y.; Zhang, M. Na+/H+ exchanger mediates TNF-alpha-induced hepatocyte apoptosis via the calpain-dependent degradation of Bcl-xL (2009), J. Gastroenterol. Hepatol., 24, 879-885.
[Su 2010] Su, L.T.; Chen, H.C.; Gonzalez-Pagan, O.; Overton, J.D.; Xie, J.; Yue, L.; Runnels, L.W. TRPM7 activates m-calpain by stress-dependent stimulation of p38 MAPK and c-Jun N-terminal kinase (2010), J. Mol. Biol., 396, 858-869.
[Zadran 2010] Zadran, S.; Jourdi, H.; Rostamiani, K.; Qin, Q.; Bi, X.; Baudry, M. Brain-derived neurotrophic factor and epidermal growth factor activate neuronal m-calpain via mitogen-activated protein kinase-dependent phosphorylation (2010), J. Neurosci., 30, 1086-1095.
[Ma 2009] Ma, H.; Tochigi, A.; Shearer, T.R.; Azuma, M. Calpain inhibitor SNJ-1945 attenuates events prior to angiogenesis in cultured human retinal endothelial cells (2009), J. Ocul. Pharmacol. Ther., 25, 409-414.
[Silver 2010] Silver, K.; Leloup, L.; Freeman, L.C.; Wells, A.; Lillich, J.D. Non-steroidal anti-inflammatory drugs inhibit calpain activity and membrane localization of calpain 2 protease (2010), Int. J. Biochem. Cell Biol., 42, 2030-2036.
[Jang 2010] Jang, H.S.; Lal, S.; Greenwood, J.A. Calpain 2 is required for glioblastoma cell invasion: regulation of matrix metalloproteinase 2 (2010), Neurochem. Res., 35, 1796-1804.
[Svensson 2010] Svensson, L.; McDowall, A.; Giles, K.M.; Stanley, P.; Feske, S.; Hogg, N. Calpain 2 controls turnover of LFA-1 adhesions on migrating T lymphocytes (2010), PLoS ONE, 5, e15090.
[Prangsaengtong 2012] Prangsaengtong, O.; Senda, K.; Doki, Y.; Park, J.Y.; Jo, M.; Sakurai, H.; Shibahara, N.; Saiki, I.; Koizumi, K. Calpain 1 and -2 play opposite roles in cord formation of lymphatic endothelial cells via eNOS regulation (2012), Hum. Cell, 25, 36-44.
[Ho 2012] Ho, W.C.; Pikor, L.; Gao, Y.; Elliott, B.E.; Greer, P.A. Calpain 2 regulates Akt-FoxO-p27(Kip1) protein signaling pathway in mammary carcinoma (2012), J. Biol. Chem., 287, 15458-15465.
[Santos 2012] Santos, D.M.; Xavier, J.M.; Morgado, A.L.; Sola, S.; Rodrigues, C.M. Distinct regulatory functions of calpain 1 and 2 during neural stem cell self-renewal and differentiation (2012), PLoS ONE, 7, e33468.
[Kumchantuek 2016] Kumchantuek, T.; Nakata, H.; Sakulsak, N.; Yamamoto, M.; Iseki, S. Expression and localization of calpain 3 in the submandibular gland of mice (2016), Arch. Oral Biol., 70, 9-15 .
[Wang 2016] Wang, Y.; Lopez, D.; Davey, P.G.; Cameron, D.J.; Nguyen, K.; Tran, J.; Marquez, E.; Liu, Y.; Bi, X.; Baudry, M. Calpain-1 and calpain-2 play opposite roles in retinal ganglion cell degeneration induced by retinal ischemia/reperfusion injury (2016), Neurobiol. Dis., 93, 121-128 .
[Telechea-Fernandez 2018] Telechea-Fernandez, M.; Rodriguez-Fernandez, L.; Garcia, C.; Zaragoza, R.; Vina, J.; Cervantes, A.; Garcia-Trevijano, E.R. New localization and function of calpain-2 in nucleoli of colorectal cancer cells in ribosomal biogenesis effect of KRAS status (2018), Oncotarget, 9, 9100-9113 .
[Ahmad 2018] Ahmad, F.; Das, D.; Kommaddi, R.P.; Diwakar, L.; Gowaikar, R.; Rupanagudi, K.V.; Bennett, D.A.; Ravindranath, V. Isoform-specific hyperactivation of calpain-2 occurs presymptomatically at the synapse in Alzheimers disease mice and correlates with memory deficits in human subjects (2018), Sci. Rep., 8, 13119 .
[Baudry 2016] Baudry, M.; Bi, X. calpain-1 and calpain-2 The Yin and Yang of synaptic plasticity and neurodegeneration (2016), Trends Neurosci., 39, 235-245 .